Protein tyrosine phosphate (cpd11820) in ModelSEED biochemistry

formula C10H9N2O6PR2, charge -2, mass 287.0; SMILES *NC(=O)[C@H](Cc1ccc(OP(=O)([O-])[O-])cc1)NC(*)=O

Synonyms: [Protein]-L-tyrosine phosphate

KEGG C01167

Formed in:
- ATP + Protein tyrosine <=> ADP + H+ + Protein tyrosine phosphate (rxn06181, EC 2.7.10.1, 2.7.10.2)
Consumed in:
- H2O + Protein tyrosine phosphate <=> Phosphate + Protein tyrosine (rxn06182, EC 3.1.3.48)